Propylene Glycol
Rattus norvegicus, Comparative Toxicogenomics Database, MeSH D019946

Propylene Glycol results in increased expression of protein:
- Alb (PMID 22317828)

Propylene Glycol results in increased activity of protein:
- Gpt (PMID 22317828)

Interactions in context:
- [Propylene Glycol co-treated with Tobacco Smoke Pollution] results in increased expression of ACTA2 protein (PMID 18278451)
- puerarin inhibits the reaction [[Propylene Glycol co-treated with Tobacco Smoke Pollution] results in increased expression of ACTA2 protein] (PMID 18278451)
- [Propylene Glycol co-treated with brilliant blue] results in increased expression of ALB protein (PMID 22317828)
- [brilliant blue co-treated with Propylene Glycol] results in increased activity of GPT protein (PMID 22317828)
- [Propylene Glycol co-treated with Tobacco Smoke Pollution] results in increased expression of PRKCA mRNA (PMID 18278451)
- [Propylene Glycol co-treated with Tobacco Smoke Pollution] results in increased expression of PRKCA protein (PMID 18278451)
- puerarin inhibits the reaction [[Propylene Glycol co-treated with Tobacco Smoke Pollution] results in increased expression of PRKCA mRNA] (PMID 18278451)
- puerarin inhibits the reaction [[Propylene Glycol co-treated with Tobacco Smoke Pollution] results in increased expression of PRKCA protein] (PMID 18278451)

Effects on cell and tissue processes:
- [Propylene Glycol co-treated with brilliant blue] results in increased alkaline phosphatase activity, in Serum (PMID 22317828)
- Propylene Glycol results in increased alkaline phosphatase activity, in Serum (PMID 22317828)
- Propylene Glycol promotes the reaction [Tobacco Smoke Pollution results in increased apoptotic process], in Pulmonary Artery, Muscle Cells (PMID 18278451)
- puerarin inhibits the reaction [Propylene Glycol promotes the reaction [Tobacco Smoke Pollution results in increased apoptotic process]], in Pulmonary Artery, Muscle Cells (PMID 18278451)
- [Propylene Glycol co-treated with Tobacco Smoke Pollution] results in increased cell population proliferation, in Pulmonary Artery, Muscle Cells (PMID 18278451)
- Propylene Glycol affects creatinine metabolic process, in Serum (PMID 22317828)
- [Propylene Glycol affects creatinine metabolic process] which results in increased abundance of Creatinine, in Serum (PMID 22317828)
- [Propylene Glycol co-treated with brilliant blue] affects creatinine metabolic process, in Serum (PMID 22317828)
- [[Propylene Glycol co-treated with brilliant blue] affects creatinine metabolic process] which results in increased abundance of Creatine, in Serum (PMID 22317828)
- Propylene Glycol affects glutathione metabolic process, in Blood (PMID 22317828)
- Propylene Glycol affects glutathione metabolic process, in Liver (PMID 22317828)
- [Propylene Glycol affects glutathione metabolic process] which results in decreased abundance of Glutathione, in Blood (PMID 22317828)
- [Propylene Glycol affects glutathione metabolic process] which results in decreased abundance of Glutathione, in Liver (PMID 22317828)
- [Propylene Glycol co-treated with brilliant blue] affects glutathione metabolic process, in Blood (PMID 22317828)
- [Propylene Glycol co-treated with brilliant blue] affects glutathione metabolic process, in Liver (PMID 22317828)
- [[Propylene Glycol co-treated with brilliant blue] affects glutathione metabolic process] which results in decreased abundance of Glutathione, in Blood (PMID 22317828)
- [[Propylene Glycol co-treated with brilliant blue] affects glutathione metabolic process] which results in decreased abundance of Glutathione, in Liver (PMID 22317828)
- [Propylene Glycol co-treated with brilliant blue] results in decreased glutathione transferase activity, in Blood (PMID 22317828)
- [Propylene Glycol co-treated with brilliant blue] results in decreased glutathione transferase activity, in Liver (PMID 22317828)
- Propylene Glycol results in decreased glutathione transferase activity, in Blood (PMID 22317828)
- Propylene Glycol results in decreased glutathione transferase activity, in Liver (PMID 22317828)
- [Propylene Glycol co-treated with brilliant blue] results in increased L-alanine:2-oxoglutarate aminotransferase activity, in Serum (PMID 22317828)
- Propylene Glycol results in increased L-alanine:2-oxoglutarate aminotransferase activity, in Serum (PMID 22317828)
- [Propylene Glycol results in increased L-alanine:2-oxoglutarate aminotransferase activity] which results in increased activity of GPT protein, in Serum (PMID 22317828)
- [Propylene Glycol co-treated with brilliant blue] results in increased L-aspartate:2-oxoglutarate aminotransferase activity, in Serum (PMID 22317828)
- [[Propylene Glycol co-treated with brilliant blue] results in increased L-aspartate:2-oxoglutarate aminotransferase activity] which results in increased activity of GPT protein, in Serum (PMID 22317828)
- Propylene Glycol results in increased L-aspartate:2-oxoglutarate aminotransferase activity, in Serum (PMID 22317828)
- [Propylene Glycol co-treated with brilliant blue] results in decreased superoxide dismutase activity, in Blood (PMID 22317828)
- [Propylene Glycol co-treated with brilliant blue] results in decreased superoxide dismutase activity, in Liver (PMID 22317828)
- Propylene Glycol results in decreased superoxide dismutase activity, in Blood (PMID 22317828)
- Propylene Glycol results in decreased superoxide dismutase activity, in Liver (PMID 22317828)
- Propylene Glycol affects urea metabolic process, in Serum (PMID 22317828)
- [Propylene Glycol affects urea metabolic process] which results in increased abundance of Urea, in Serum (PMID 22317828)
- [Propylene Glycol co-treated with brilliant blue] affects urea metabolic process, in Serum (PMID 22317828)
- [[Propylene Glycol co-treated with brilliant blue] affects urea metabolic process] which results in increased abundance of Urea, in Serum (PMID 22317828)
